EC 4.3.1.12: ornithine cyclodeaminase

Other names: OCD; ornithine cyclase; ornithine cyclase (deaminating)
Class: Lyases (EC 4.-.-.-) > Carbon-nitrogen lyases (EC 4.3.-.-) > Ammonia-lyases (EC 4.3.1.-)
Reaction catalysed:
- L-ornithine = L-proline + NH4(+)
Rhea reactions: L-ornithine = L-proline + NH4(+) (RHEA:24368)
Comments:
- The enzyme is a member of the mu-crystallin protein family.
- The reaction is stimulated by the presence of ADP or ATP and is inhibited by O2.
Cofactors recorded on its proteins: NAD(+) (13)
Pathways recorded on its proteins:
- Amino-acid biosynthesis; L-proline biosynthesis; L-proline from L-ornithine (6)

Swiss-Prot proteins (13 in 13 organisms):
- Agrobacterium fabrum (strain C58 / ATCC 33970) (Agrobacterium tumefaciens (strain C58)): ocd (P09773)
- Agrobacterium tumefaciens (strain Ach5): ocd (Q59701)
- Archaeoglobus fulgidus (strain ATCC 49558 / DSM 4304 / JCM 9628 / NBRC 100126 / VC-16): AF_1278 (O28990)
- Brucella abortus biovar 1 (strain 9-941): ocd (Q59175)
- Brucella melitensis biotype 1 (strain ATCC 23456 / CCUG 17765 / NCTC 10094 / 16M): ocd (Q8YCY1)
- Brucella suis biovar 1 (strain 1330): ocd (Q8FVE4)
- Methanocaldococcus jannaschii (strain ATCC 43067 / DSM 2661 / JAL-1 / JCM 10045 / NBRC 100440) (Methanococcus jannaschii): MJ1480 (Q58875)
- Methanococcus maripaludis (strain DSM 14266 / JCM 13030 / NBRC 101832 / S2 / LL): MMP1218 (Q6LXX7)
- Methanopyrus kandleri (strain AV19 / DSM 6324 / JCM 9639 / NBRC 100938): MK0866 (Q8TX14)
- Methanothermobacter thermautotrophicus (strain ATCC 29096 / DSM 1053 / JCM 10044 / NBRC 100330 / Delta H) (Methanobacterium thermoautotrophicum): MTH_867 (O26953)
- Nostoc sp. (strain PCC 7120 / SAG 25.82 / UTEX 2576): agrE (Q8YMD9)
- Pseudomonas putida (strain ATCC 47054 / DSM 6125 / CFBP 8728 / NCIMB 11950 / KT2440): ocd (Q88H32)
- Synechocystis sp. (strain ATCC 27184 / PCC 6803 / Kazusa): argZ (P74535)
